CENPS: pathway-derived functional interactions
Reactome functional interaction network. Organism: Homo sapiens.

- CENPS acts on [activation, same complex, shared input] FAAP100, FANCA, FANCB, FANCC, FANCE, FANCF, FANCG, FANCL, HES1, UBE2T.
- CENPS acts on [catalysis, same complex, shared input] RPS27A, UBA52, UBB, UBC.
- CENPS inhibits (-) and is acted on by [activation, inhibition] ILF3, PRKRA.
- CENPS is acted on by [activation, same complex, shared input] EIF2AK2.
- CENPS is acted on by [catalysis, same complex, shared input] PLK1.
- CENPS is acted on by [catalysis] CCNB1, CCNB2, CDK1, ESPL1.
- CENPS is acted on by [expression control] CTCF.
- CENPS is functionally linked, without direction, to [catalysis, inhibition] USP1, WDR48.
- CENPS is functionally linked, without direction, to [same complex, same reaction, shared input] CDC42, DIAPH2, NPM1.
- CENPS is functionally linked, without direction, to [same complex, shared input] AHCTF1, ATR, ATRIP, AURKB, B9D2, BIRC5, BLM, BUB1, BUB1B, BUB3, CDC20, CDCA5, CDCA8, CENPA, CENPC, CENPE, CENPF, CENPH, CENPI, CENPK, CENPL, CENPM, CENPN, CENPO, CENPP, CENPQ, CENPT, CENPU, CKAP5, CLASP1, CLASP2, CLIP1, DCLRE1A, DSN1, DYNC1H1, DYNC1I1, DYNC1I2, DYNC1LI1, DYNC1LI2, DYNLL1, DYNLL2, EME1, EML4, ERCC1, ERCC4, ERCC6L, FAAP20, FAAP24, FAN1, FANCD2, FANCI, FANCM, H4C1, HJURP, INCENP, ITGB3BP, KIF18A, KIF2A, KIF2B, KIF2C, KNL1, KNTC1, MAD1L1, MAD2L1, MAPRE1, MIS12, MIS18A, MIS18BP1, MUS81, NDC80, NDE1, NDEL1, NSL1, NUDC, NUF2, NUP107, NUP133, NUP160, NUP37, NUP43, NUP85, NUP98, OIP5, PAFAH1B1, PDS5A, PDS5B, PMF1, PPP1CC, RAD21, RANBP2, RANGAP1, RBBP4, RBBP7, RCC2, RMI1, RPA1, RPA2, RPA3, RPS27, RSF1, RUVBL1, SEC13, SEH1L, SGO1, SGO2, SKA1, SKA2, SLX1A, SLX4, SMARCA5, SMC1A, SMC3, SPC24, SPC25, SPDL1, STAG1, STAG2, TAOK1, TOP3A, WAPL, XPO1, ZW10, ZWILCH, ZWINT.
- CENPS is functionally linked, without direction, to [same complex] CENPW, CENPX, HSPA1B, HSPA8.
- CENPS is functionally linked, without direction, to [same reaction] ADAR, DNAJC3, DUS2, NCK1, SPHK1, STAT1, STAT3, TARBP2.